Data on one enzyme class from the literature (BRENDA)
Reaction: L-lysyl-tRNALys + phosphatidylglycerol = tRNALys + 3-O-L-lysyl-1-O-phosphatidylglycerol
Natural substrates and products in Staphylococcus aureus: L-lysyl-tRNALys + phosphatidylglycerol -> tRNALys + 3-phosphatidyl-1'-(3'-O-L-lysyl)glycerol [Ernst 2009]; L-lysyl-tRNALys + phosphatidylglycerol -> tRNALys + 3-O-L-lysyl-1-O-phosphatidylglycerol [Ernst 2018]
Substrates and products in Staphylococcus aureus: L-lysyl-tRNALys + phosphatidylglycerol -> tRNALys + 3-phosphatidyl-1'-(3'-O-L-lysyl)glycerol (2'- (not 3'-) deoxy-analogue of phosphatidylglycerol can also act as L-lysyl-acceptor) [Lennarz 1967]; L-lysyl-tRNALys + phosphatidylglycerol -> tRNALys + 3-phosphatidyl-1'-(3'-O-L-lysyl)glycerol [Oku 2004]; L-lysyl-tRNALys + phosphatidylglycerol -> tRNALys + 3-O-L-lysyl-1-O-phosphatidylglycerol [Oku 2004]
Activators (+) in Staphylococcus aureus: anionic surfactant, e.g. sodium-salt of a fatty acid, and high ionic strength lead to activation [Lennarz 1967]
KM in Staphylococcus aureus: 0.0069 mM for L-lysyl-tRNALys [Oku 2004]; 0.056 mM for phosphatidylglycerol [Oku 2004]
Function in Staphylococcus aureus: malfunction (a MprF knockout mutant demonstrates a substantial increase in the phosphatidylglycerol:lysylphosphatidylglycerol ratio of the membrane) [Rubio 2012]; metabolism (the C-terminal domain of the enzyme is responsible for the synthesis of lysylphosphatidylglycerol) [Rubio 2012]; physiological function (the mprFgene confers daptomycin resistance) [Rubio 2012]; malfunction (gain-of-function mutations in the phospholipid flippase MprF confer specific daptomycin resistance, although the T345A mutation does not alter lysyl-phosphatidylglycerol (LysPG) synthesis, LysPG translocation, or the Staphylococcus aureus cell surface charge. MprF-mediated DAP-resistance relies on a functional flippase domain and is restricted to daptomycin and a related cyclic lipopeptide antibiotic, friulimicin B. Daptomycin-resistant (DAP-R) Staphylococcus aureus mutants emerge during therapy, featuring isolates which in most cases possess point mutations in the mprF gene. T345A is a naturally occuring single nucleotide polymorphism (SNP) that can reproducibly cause daptomycin resistance, the mutation leads to weakened intramolecular domain interactions of MprF, suggesting that daptomycin and friulimicin resistance-conferring mutations may alter the substrate range of the MprF flippase to directly translocate these lipopeptide antibiotics or other membrane components with crucial roles in the activity of these antimicrobials) [Ernst 2018]; physiological function (enzyme MprF is a bifunctional bacterial resistance protein that synthesizes the positively charged lipid lysyl-phosphatidylglycerol (LysPG) and translocates it subsequently from the inner membrane leaflet to the outer membrane leaflet. MprF links lysine to negatively charged phosphatidylglycerol (PG) and translocates the resulting positively charged lysyl-PG (LysPG) to the outer leaflet of the cytoplasmic membrane (CM), resulting in electrostatic repulsion of cationic antimicrobial peptides (CAMPs), including human defensins and bacterial lantibiotics) [Ernst 2018]
Localisation in Staphylococcus aureus: membrane [Lennarz 1967, Oku 2004, Ernst 2009]; membrane (an integral membrane protein) [Rubio 2012]; cell surface [Ernst 2018]; cytoplasmic membrane [Ernst 2018]
Variants in Staphylococcus aureus: D546A (MprF(-8) mutant, replacement results in slightly reduced production of lysyl-phosphatidylglycerol, same result is obtained when the mutation is introduced into the full-length MprF protein) [Ernst 2009]; D731A (MprF(-8) mutant, exchange leads to complete abrogation of lysyl-phosphatidylglycerol production, same result is obtained when the mutation is introduced into the full-length MprF protein) [Ernst 2009]; E624A (MprF(-8) mutant, exchange leads to complete abrogation of lysyl-phosphatidylglycerol production, same result is obtained when the mutation is introduced into the full-length MprF protein) [Ernst 2009]; E685A (MprF(-8) mutant, replacement results in strongly reduced production of lysyl-phosphatidylglycerol, same result is obtained when the mutation is introduced into the full-length MprF protein) [Ernst 2009]; K547A (MprF(-8) mutant, exchange leads to complete abrogation of lysyl-phosphatidylglycerol production, same result is obtained when the mutation is introduced into the full-length MprF protein) [Ernst 2009]; K621A (MprF(-8) mutant, exchange leads to complete abrogation of lysyl-phosphatidylglycerol production, same result is obtained when the mutation is introduced into the full-length MprF protein) [Ernst 2009]; K806A (MprF(-8) mutant, exchange leads to complete abrogation of lysyl-phosphatidylglycerol production, same result is obtained when the mutation is introduced into the full-length MprF protein) [Ernst 2009]; MprF(-10) (mutant, truncated protein consisting of residues 363-840) [Ernst 2009]; MprF(-12) (mutant, truncated protein consisting of residues 437-840) [Ernst 2009]; MprF(-14) (mutant, truncated protein consisting of residues 510-840) [Ernst 2009]; MprF(-2) (mutant, truncated protein consisting of residues 84-840) [Ernst 2009]; MprF(-4) (mutant, truncated protein consisting of residues 157-840) [Ernst 2009]; MprF(-6) (mutant, truncated protein consisting of residues 219-840) [Ernst 2009]; MprF(-8) (mutant, truncated protein consisting of residues 274-840) [Ernst 2009]; MprF(-C) (mutant, truncated protein consisting of residues 1-586) [Ernst 2009]; R734A (MprF(-8) mutant, exchange leads to complete abrogation of lysyl-phosphatidylglycerol production, same result is obtained when the mutation is introduced into the full-length MprF protein) [Ernst 2009]; I420N (naturally occuring single nucleotide polymorphism (SNP) that does not alter daptomycin resistance and the lysyl-phosphatidylglycerol synthesizing activity) [Ernst 2018]
Variants in Staphylococcus aureus: L826F (naturally occuring single nucleotide polymorphism (SNP) that does not alter daptomycin resistance and the lysyl-phosphatidylglycerol synthesizing activity) [Ernst 2018]; P314L (naturally occuring single nucleotide polymorphism (SNP) that does not alter daptomycin resistance, but slightly enhances the lysyl-phosphatidylglycerol synthesizing activity) [Ernst 2018]; S295L (naturally occuring single nucleotide polymorphism (SNP) that causes a slight daptomycin resistance and slightly enhances the lysyl-phosphatidylglycerol synthesizing activity) [Ernst 2018]; S337L (naturally occuring single nucleotide polymorphism (SNP) that does not alter daptomycin resistance and the lysyl-phosphatidylglycerol synthesizing activity) [Ernst 2018]; T345A (naturally occuring single nucleotide polymorphism (SNP) that can reproducibly cause strong, clinically relevant daptomycin resistance, the mutation leads to weakened intramolecular domain interactions of MprF, suggesting that daptomycin and friulimicin resistance-conferring mutations may alter the substrate range of the MprF flippase to directly translocate these lipopeptide antibiotics or other membrane components with crucial roles in the activity of these antimicrobials. MprF point mutation T345A causes cross-resistance only to daptomycin and the related lipopeptide antibiotic friulimicin B) [Ernst 2018]; V351E (naturally occuring single nucleotide polymorphism (SNP) that causes a strong, clinically relevant daptomycin resistance and slightly reduced lysyl-phosphatidylglycerol synthesizing activity) [Ernst 2018]
Molecular weight in Staphylococcus aureus: 39000 Da (theoretical, MprF(-14) mutant, truncated protein consisting of residues 510-840) [Ernst 2009]; 48000 Da (theoretical, MprF(-12) mutant, truncated protein consisting of residues 437-840) [Ernst 2009]; 56000 Da (theoretical, MprF(-10) mutant, truncated protein consisting of residues 363-840) [Ernst 2009]; 67000 Da (theoretical, MprF(-8) mutant, truncated protein consisting of residues 274-840) [Ernst 2009]; 67000 Da (theoretical, MprF(-C) mutant, truncated protein consisting of residues 1-586) [Ernst 2009]; 75000 Da (theoretical, MprF(-6) mutant, truncated protein consisting of residues 219-840) [Ernst 2009]; 80000 Da (theoretical, MprF(-4) mutant, truncated protein consisting of residues 157-840) [Ernst 2009]; 88000 Da (theoretical, MprF(-2) mutant, truncated protein consisting of residues 84-840) [Ernst 2009]; 97000 Da (theoretical, MprF wild-type) [Ernst 2009]
Storage in Staphylococcus aureus: -20°C, membrane-bound enzyme extracted with organic solvents, t1/2: 3-5 days [Lennarz 1967]; -20°C, native membrane-bound enzyme, several weeks [Lennarz 1967]
Cloning in Staphylococcus aureus: expression in Escherichia coli [Oku 2004]; into the vector pET28 [Ernst 2009]
Purification in Staphylococcus aureus: partial [Lennarz 1967]
Application in Staphylococcus aureus: medicine (MprF could be a target for new anti-virulence drugs) [Ernst 2009]
Natural substrates and products in Bacillus subtilis: L-lysyl-tRNALys + phosphatidylglycerol -> tRNALys + 3-phosphatidyl-1'-(3'-O-L-lysyl)glycerol (enzyme is involved in synthesis of lipids) [Nishibori 2005]; L-lysyl-tRNALys + phosphatidylglycerol -> tRNALys + 3-phosphatidyl-1'-(3'-O-L-lysyl)glycerol [Roy 2008]; L-lysyl-tRNALys + phosphatidylglycerol -> tRNALys + 3-O-L-lysyl-1-O-phosphatidylglycerol [Atila 2016]
Specific activity in Bacillus subtilis: 0.00000072 µmol/min/mg (supernatant 10000 x g) [Roy 2008]; 0.00000143 µmol/min/mg (cell crude extract) [Roy 2008]; 0.00000326 µmol/min/mg (membrane fraction) [Roy 2008]
Function in Bacillus subtilis: compound determination by mass spectrometry [Atila 2016]; physiological function (in comparison with Gram-negative bacteria, Gram-positive bacteria in general have much less zwitterionic phosphatidylethanolamine. They are known for producing aminoacylated phosphatidylglycerol (PG), especially positively charged L-lysyl-PG, which is catalyzed by lysyl-PG synthase MprF. Enzyme MprF appears to have a broad range of specificity for L-aminoacyl transfer RNAs. Lipids from Bacillus subtilis are extremely abundant in lysyl-PG and somewhat rich in alanyl-PG. It appears that N-succinylation of lipids in Bacillus subtilis strain 168 is specific to lysyl-PG but not alanyl-PG) [Atila 2016]
Localisation in Bacillus subtilis: membrane (septal membranes) [Nishibori 2005]; membrane [Roy 2008]
Molecular weight in Bacillus subtilis: 100000 Da (determined by SDS-PAGE) [Roy 2008]
pH optimum in Bacillus subtilis: 7.2 (steady state assay) [Roy 2008]
Temperature optimum in Bacillus subtilis: 37 °C (steady state assay) [Roy 2008]
Cloning in Bacillus subtilis: into the vector pET33b for expression in Escherichia coli Rosetta2 DE3, C41 and C43 cells [Roy 2008]
Purification in Bacillus subtilis: membrane fractions are prepared by differential centrifugation [Roy 2008]
Application in Bacillus subtilis: analysis (a method to obtain a stable enriched membrane fraction containing MprF, and the techniques necessary to quantitatively monitor its activity in vitro and in vivo is reported) [Roy 2008]
Natural substrates and products in Mycobacterium tuberculosis: L-lysyl-tRNALys + phosphatidylglycerol -> tRNALys + 3-phosphatidyl-1'-(3'-O-L-lysyl)glycerol [Maloney 2009]; L-lysyl-tRNALys + phosphatidylglycerol -> tRNALys + 3-O-L-lysyl-1-O-phosphatidylglycerol [Montoya-Rosales 2017, Zhao 2016]
Function in Mycobacterium tuberculosis: physiological function (Mycobacterium tuberculosis (Mtb) has developed mechanisms to avoid antimicrobial peptides (AMPs) activity, for instance lysX adds lysine residues to surface phospholipids changing their net charge, leading to the repelling of the AMPs. In the presence of AMPs, lysX expression increases significantly. Strains with higher lysX expression show increased levels of intracellular survival in vivo and in vitro and induce more severe lesion related with pneumonia. Ability of Mtb to replicate intracellularly is directly correlated to the level of lysX expression showing that the amount of lysX produced by the bacterial cell is an important variable for the modulation of Mtb virulence. Gene expression of AMPs during in vivo infection of BALB/c mice, overview) [Montoya-Rosales 2017]; evolution (according to the presence of IS6110 insertion in the NTF region, the Beijing genotype is currently divided into two subtypes. The ancient subtype is characterized with the intact NTF region, whereas modern subtype strains demonstrate the presentation of IS6110 insertion in the NTF region. The latter subtype strains can also be discriminated by the polymorphisms of mutT genes. Modern subtype is designated to Beijing monophyletic groups 3 (Bj-MG3), whereas ancient subtype is further subdivided into Bj-MG1 and Bj-MG2 based on the RD181 deletion. The strains of modern subtype constitute the majority of Beijing genotype in most regions and demonstrate an increased virulent phenotype) [Zhao 2016]; malfunction (identification of lysX mutants, Beijing and modern Beijing strains, genotyping, overview. Beijing family is a genotype of Mycobacterium tuberculosis that is disseminated worldwide predominating throughout East Asia, the former Soviet Union and South Africa. This family has a common spoligotype signature and lack of the region of difference (RD) 105. Clinical and epidemiological studies demonstrate that Beijing genotype strains are associated with high levels of bacterial resistance to drugs and enhanced ability to cause disease, contributing to increased transmissibility and rapid progression from infection to active disease. Evaluation of the virulence of Beijing genotype strains shows a wide range of virulence phenotypes) [Zhao 2016]; physiological function (the lysine connection with phosphatidylglycerol (PG) may alter the Mycobacterium tuberculosis surface charge, and consequently decrease the bacterial vulnerability to antimicrobial action of the immune cells. PG lysinylation plays an important role in maintaining an optimal membrane potential for Mycobacterium tuberculosis and promoting the survival of pathogen upon infection) [Zhao 2016]
Expression in Mycobacterium tuberculosis: up-regulated (in the presence of AMPs, lysX expression increases significantly. Strains with higher lysX expression show increased levels of intracellular survival in vivo and in vitro and induce more severe lesion related with pneumonia. Comparisons of lysX absolute expression in different strains of Mycobacterium tuberculosis with and without LL-37 (strains H37Rv, H37Ra, Beijing, Beijing4P, MDR, and 5186). Strains H37Rv and Beijing strains similar results are obtained after 30 and 60 min of incubation. H37Ra and Beijing strains do not show differences among stimulation times whereas Beijing, Beijing4P, MDR and 5186 strains showed statistic differences among stimulation times when compared with the respective NoTx condition) [Montoya-Rosales 2017]
Localisation in Mycobacterium tuberculosis: membrane [Maloney 2009]
Source tissue in Mycobacterium tuberculosis: the lysX gene is differentially expressed among Mycobacterium tuberculosis strains 37 (strains H37Rv, H37Ra, Beijing, Beijing4P, MDR, and 5186) [Montoya-Rosales 2017]
Variants in Mycobacterium tuberculosis: I701T (naturally occuring mutation in gene lysX, involved in Bejing genotype, the Ile701Thr mutation can affect the protein function) [Zhao 2016]; genotyping of gene lysX, Beijing and modern Beijing strains are idetified. Mutations at codon 995 (Pro CCG to Pro CCA) and 701 (Ile ATT to Thr ACT) in lysX gene (Rv1640c), are specific markers for Beijing and modern Beijing strains, respectively. Determination of a mutation at codon 809 (CGA to CGG), and a mutation at codon 885 (ATC to ATT). Beijing and modern Beijing strains are observed and used to develop a MAS-PCR method for identifying isolates of these genotypes [Zhao 2016]
Cloning in Mycobacterium tuberculosis: for the construction of lysX deletion and complemented derivative Mycobacterium tuberculosis strains [Maloney 2009]; gene lysX, conditional expression of lysX in Mycobacterium tuberculosis strain ATCC 25618 / H37Rv ia achieved by an anhydrotetracycline (ATc)-inducible expression system. Gene lysX expression is related to Mycobacterium tuberculosis virulence [Montoya-Rosales 2017]; gene lysX, genotyping, spoligotyping, Beijing and modern Beijing strains are idetified [Zhao 2016]
Natural substrates and products in Thermococcus kodakarensis: L-lysyl-tRNALys + phosphatidylglycerol -> tRNALys + 3-O-L-lysyl-1-O-phosphatidylglycerol [Yoshida 2016]; enzyme LysX from Thermococcus kodakarensis catalyzes the conjugation of enzyme LysW with either alpha-aminoadipate (AAA) or glutamate [Yoshida 2016]
Substrates and products in Thermococcus kodakarensis: the enzyme LysX also forms LysW-gamma-(alpha-aminoadipate) (LysW-gamma-AAA) from alpha-amino adipate (AAA) and glutamate as substrates and ligates both compounds with TK0279, the amino group carrier protein LysW in this microorganism, in an ATP-dependent manner. LysX, forming an isopeptide bond between the alpha-amino group of AAA and gamma-carboxyl group of the glutamate residue at the C terminus of LysW [Yoshida 2016]
Metals and ions in Thermococcus kodakarensis: Mg2+ (2 magnesium atoms are located in the active site of the enzyme) [Yoshida 2016]; phosphate (1 phosphate is located in the active site of the enzyme) [Yoshida 2016]
Activators (+) in Thermococcus kodakarensis: ADP (1 ADP is located in the active site of the enzyme) [Yoshida 2016]
Function in Thermococcus kodakarensis: evolution (the enzyme belongs to the LysX family of enzymes. Analysis of the mechanism for substrate recognition and its relationship with molecular evolution among LysX family proteins, which have different substrate specificities, overview. Substrate recognition mechanism in LysX family proteins. The lysX homologues in the lysine biosynthetic gene cluster encode enzymes that possess the signature motif (Tyr175, Ile185, Thr196, and Asn250-Ala251) for the LysX/ArgX bifunctional enzyme) [Yoshida 2016]; metabolism (the enzyme LysX is involved in the lysine biosynthesis pathway. The conversion from alpha-aminoadipate (AAA) to lysine, is accomplished by five enzymes: LysX, LysZ, LysY, LysJ, and LysK, using the amino group carrier protein LysW. The alpha-amino group of AAA is modified with LysW by LysX, forming an isopeptide bond between the alpha-amino group of AAA and gamma-carboxyl group of the glutamate residue at the C terminus of LysW. LysW-gamma-AAA thus synthesized is then transferred to subsequent biosynthetic enzymes to be converted to LysW-gamma-lysine by phosphorylation, reduction, and amination steps. In the final step, LysW-gamma-lysine is recognized by LysK, a carboxypeptidase, resulting in the release of lysine. LysW contains many acidic amino acid residues for electrostatic interactions with each enzyme, and, thus, functions as an amino group carrier protein for efficient lysine biosynthesis) [Yoshida 2016]; crystal structure analysis revealing the mechanism of substrate recognition of alpha-aminoadipate substrate by LysX and structural basis for the bifunctionality of the LysX family protein from Thermococcus kodakarensis Active site structure and reaction mechanism, structure-function analysis, detailed overview. ADP, a phosphate ion, two magnesium atoms, and the C-terminus of TkLysW-gamma-AAA are located in the active site of TkLysX [Yoshida 2016]
Subunits in Thermococcus kodakarensis: tetramer (crystal structure analysis) [Yoshida 2016]
Crystal structure in Thermococcus kodakarensis: purified recombinant enzyme in complex with product LysW-gamma-AAA, hanging drop vapor diffusion method, method screening and subsequent optimization, mixing of 7.5 mg/ml enzyme, 2.5 mg/ml TkLysW, 10 mM AMP-PNP, 10 mM alpha-aminoadipate (AAA), or 50 mM glutamate, and 10 mM MgSO4 with crystallization solution containing 20% v/v 2-methyl-2,4-pentanediol, 6.6% w/v PEG 3350, 0.066 M imidazole, pH 6.5, and 0.132 M ammonium sulfate, 20°C, X-ray diffraction stucture determination and analysis at 2.18 A resolution [Yoshida 2016]
Cloning in Thermococcus kodakarensis: gene TK0278 or lysX, genetic organization of the lysine biosynthetic gene cluster, recombinant expression of His6-tagged and of untagged enzyme TkLysX in Escherichia coli strain BL21-CodonPlus (DE3)-RIL [Yoshida 2016]
Purification in Thermococcus kodakarensis: recombinant His6-tagged and of untagged enzyme TkLysX from Escherichia coli strain BL21-CodonPlus (DE3)-RIL, recombinant His6-tagged enzyme by nickel affinity chromatography, recombinant untagged enzyme by ammonium sulfate fractionation, hydrophobic interaction chromatography, ultrafiltration, anion exchange chromatography, gel filtration, and ultrafiltration [Yoshida 2016]
Natural substrates and products in Mycobacterium avium: L-lysyl-tRNALys + phosphatidylglycerol -> tRNALys + 3-O-L-lysyl-1-O-phosphatidylglycerol [Kirubakar 2018]
Function in Mycobacterium avium: malfunction (a Mycobacterium avium lysX mutant strain undergoes a transition in phenotype by switching the carbon metabolism to beta-oxidation of fatty acids, along with accumulation of lipid inclusions. Proteins associated with intracellular survival are upregulated in the lysX mutant, even during extracellular growth, preparing bacteria for the conditions occurring inside host cells. In line with this, the lysX mutant exhibits enhanced intracellular growth in human-blood-derived monocytes) [Kirubakar 2018]; metabolism (significance of lysX in the metabolism and virulence of the environmental pathogen Mycobacterium avium hominissuis) [Kirubakar 2018]; physiological function (lysyl-phosphatidylglycerol is one of the components of the mycobacterial membrane that contributes to the resistance to cationic antimicrobial peptides, a host-induced frontline defense against invading pathogens. Its production is catalyzed by LysX, a bifunctional protein with lysyl transferase and lysyl transfer RNA synthetase activity) [Kirubakar 2018]
Function in Clostridium perfringens: physiological function (MprF2-mediated lysyl-phosphatidylglycerol production confers cationic antimicrobial peptide susceptibility with 6fold decreased daptomycin susceptibility or 4fold decreased gallidermin and nisin susceptibility compared to the Staphylococcus aureus mprF deletion mutant) [Slavetinsky 2012]
Cloning in Clostridium perfringens: expressed in a Staphylococcus aureus mprF deletion mutant [Slavetinsky 2012]
Natural substrates and products in Thermococcus kodakarensis ATCC BAA-918 / Thermococcus kodakarensis JCM 12380: L-lysyl-tRNALys + phosphatidylglycerol -> tRNALys + 3-O-L-lysyl-1-O-phosphatidylglycerol [Yoshida 2016]; enzyme LysX from Thermococcus kodakarensis catalyzes the conjugation of enzyme LysW with either alpha-aminoadipate (AAA) or glutamate [Yoshida 2016]
Substrates and products in Thermococcus kodakarensis ATCC BAA-918 / Thermococcus kodakarensis JCM 12380: the enzyme LysX also forms LysW-gamma-(alpha-aminoadipate) (LysW-gamma-AAA) from alpha-amino adipate (AAA) and glutamate as substrates and ligates both compounds with TK0279, the amino group carrier protein LysW in this microorganism, in an ATP-dependent manner. LysX, forming an isopeptide bond between the alpha-amino group of AAA and gamma-carboxyl group of the glutamate residue at the C terminus of LysW [Yoshida 2016]
Natural substrates and products in Mycobacterium tuberculosis ATCC 25618 / Mycobacterium tuberculosis H37Rv: L-lysyl-tRNALys + phosphatidylglycerol -> tRNALys + 3-O-L-lysyl-1-O-phosphatidylglycerol [Montoya-Rosales 2017, Zhao 2016]
Natural substrates and products in Bacillus subtilis 168: L-lysyl-tRNALys + phosphatidylglycerol -> tRNALys + 3-O-L-lysyl-1-O-phosphatidylglycerol [Atila 2016]
Natural substrates and products in Mycobacterium avium 104: L-lysyl-tRNALys + phosphatidylglycerol -> tRNALys + 3-O-L-lysyl-1-O-phosphatidylglycerol [Kirubakar 2018]

Natural substrates and products in Bacillus subtilis Marburg / DSM 10 / ATCC 6051: L-lysyl-tRNALys + phosphatidylglycerol -> tRNALys + 3-phosphatidyl-1'-(3'-O-L-lysyl)glycerol (enzyme is involved in synthesis of lipids) [Nishibori 2005]

Enzyme: EC 2.3.2.3: lysyltransferase.
Class: Transferases > Acyltransferases > Aminoacyltransferases
Synonyms: LPG synthetase, Lys-tRNA(Lys) phosphatidylglycerol transferase, lysophosphatidylglycerol synthetase, LysX protein, lysyl-transferase-lysyl-tRNA synthetase, lysyltransferase, MprF, MprF protein, mprF-lysU protein, MprF2, multiple peptide resistance factor protein
Protein in Staphylococcus aureus: studied in [Lennarz 1967, Oku 2004, Rubio 2012, Ernst 2018]; mprF (Q2G2M2) [Ernst 2009]
Names used in Staphylococcus aureus: LPG synthetase [Oku 2004]; lysophosphatidylglycerol synthetase [Oku 2004]; MprF protein [Oku 2004, Ernst 2009]; lysyltransferase [Ernst 2009]; multiple peptide resistance factor protein [Ernst 2009]; MprF (a membrane protein with both lysylphosphatidylglycerol synthase and flippase activities) [Rubio 2012]; MprF [Ernst 2018]; MprF flippase [Ernst 2018]; phospholipid flippase [Ernst 2018]
Protein in Bacillus subtilis: studied in [Nishibori 2005, Roy 2008]; mprF (C0H3X7) [Atila 2016]
Names used in Bacillus subtilis: Lys-tRNA(Lys) phosphatidylglycerol transferase [Roy 2008]; MprF [Roy 2008, Atila 2016]; lysyl-PG synthase [Atila 2016]; phosphatidylglycerol lysyltransferase (UniProt) [Atila 2016]
Protein in Mycobacterium tuberculosis: studied in [Maloney 2009]; lysX (P9WFU7) (several clinical isolates) [Montoya-Rosales 2017]; lysX (P9WFU7) (diverse clinical isolates from China) [Zhao 2016]
Names used in Mycobacterium tuberculosis: LysX protein [Maloney 2009]; lysyl-transferase-lysyl-tRNA synthetase [Maloney 2009]; mprF-lysU protein [Maloney 2009]; LysX [Montoya-Rosales 2017, Zhao 2016]; Rv1640c [Montoya-Rosales 2017, Zhao 2016]
Protein in Thermococcus kodakarensis: TK0278 (Q5JFW0) (i.e. Pyrococcus kodakaraensis strain KOD1) [Yoshida 2016]
Names used in Thermococcus kodakarensis: LysX [Yoshida 2016]; RimK-related lysine biosynthesis protein (UniProt) [Yoshida 2016]; Tk0278 [Yoshida 2016]; TkLysX [Yoshida 2016]
Protein in Mycobacterium avium: lysX (A0QHC4) [Kirubakar 2018]
Names used in Mycobacterium avium: LysX [Kirubakar 2018]
Protein in Clostridium perfringens: studied in [Slavetinsky 2012]
Names used in Clostridium perfringens: MprF2 (the enzyme encompasses a lysyl-phosphatidylglycerol synthase and a lysyl-phosphatidylglycerol flippase domain) [Slavetinsky 2012]
Protein in Thermococcus kodakarensis ATCC BAA-918 / Thermococcus kodakarensis JCM 12380: TK0278 (Q5JFW0) (i.e. Pyrococcus kodakaraensis strain KOD1) [Yoshida 2016]
Protein in Mycobacterium tuberculosis ATCC 25618 / Mycobacterium tuberculosis H37Rv: lysX (P9WFU7) (several clinical isolates) [Montoya-Rosales 2017]; lysX (P9WFU7) (diverse clinical isolates from China) [Zhao 2016]
Protein in Bacillus subtilis 168: mprF (C0H3X7) [Atila 2016]
Protein in Mycobacterium avium 104: lysX (A0QHC4) [Kirubakar 2018]

References:
[Lennarz 1967] Lennarz, W.J.; Bonsen, P.P.M.; Van Deenen, L.L.M. Substrate specificity of O-L-lysylphosphatidylglycerol synthetase. Enzymatic studies on the structure of O-L-lysylphosphatidylglycerol (1967), Biochemistry, 6, 2307-2312.
[Nishibori 2005] Nishibori, A.; Kusaka, J.; Hara, H.; Umeda, M.; Matsumoto, K. Phosphatidylethanolamine domains and localization of phospholipid synthases in Bacillus subtilis membranes (2005), J. Bacteriol., 187, 2163-2174.
[Oku 2004] Oku, Y.; Kurokawa, K.; Ichihashi, N.; Sekimizu, K. Characterization of the Staphylococcus aureus mprF gene, involved in lysinylation of phosphatidylglycerol (2004), Microbiology, 150, 45-51.
[Roy 2008] Roy, H.; Ibba, M. Monitoring Lys-tRNA(Lys) phosphatidylglycerol transferase activity (2008), Methods, 44, 164-169.
[Maloney 2009] Maloney, E.; Stankowska, D.; Zhang, J.; Fol, M.; Cheng, Q.J.; Lun, S.; Bishai, W.R.; Rajagopalan, M.; Chatterjee, D.; Madiraju, M.V. The two-domain LysX protein of Mycobacterium tuberculosis is required for production of lysinylated phosphatidylglycerol and resistance to cationic antimicrobial peptides (2009), PLoS Pathog., 5, e1000534.
[Ernst 2009] Ernst, C.M.; Staubitz, P.; Mishra, N.N.; Yang, S.J.; Hornig, G.; Kalbacher, H.; Bayer, A.S.; Kraus, D.; Peschel, A. The bacterial defensin resistance protein MprF consists of separable domains for lipid lysinylation and antimicrobial peptide repulsion (2009), PLoS Pathog., 5, e1000660.
[Slavetinsky 2012] Slavetinsky, C.J.; Peschel, A.; Ernst, C.M. Alanyl-phosphatidylglycerol and lysyl-phosphatidylglycerol are translocated by the same MprF flippases and have similar capacities to protect against the antibiotic daptomycin in Staphylococcus aureus (2012), Antimicrob. Agents Chemother., 56, 3492-3497.
[Rubio 2012] Rubio, A.; Moore, J.; Varoglu, M.; Conrad, M.; Chu, M.; Shaw, W.; Silverman, J.A. LC-MS/MS characterization of phospholipid content in daptomycin-susceptible and -resistant isolates of Staphylococcus aureus with mutations in mprF (2012), Mol. Membr. Biol., 29, 1-8.
[Yoshida 2016] Yoshida, A.; Tomita, T.; Atomi, H.; Kuzuyama, T.; Nishiyama, M. Lysine biosynthesis of Thermococcus kodakarensis with the capacity to function as an ornithine biosynthetic system (2016), J. Biol. Chem., 291, 21630-21643 .
[Montoya-Rosales 2017] Montoya-Rosales, A.; Provvedi, R.; Torres-Juarez, F.; Enciso-Moreno, J.; Hernandez-Pando, R.; Manganelli, R.; Rivas-Santiago, B. lysX gene is differentially expressed among Mycobacterium tuberculosis strains with different levels of virulence (2017), Tuberculosis, 106, 106-117 .
[Atila 2016] Atila, M.; Katselis, G.; Chumala, P.; Luo, Y. Characterization of N-succinylation of L-lysylphosphatidylglycerol in Bacillus subtilis using tandem mass spectrometry (2016), J. Am. Soc. Mass Spectrom., 27, 1606-1613 .
[Kirubakar 2018] Kirubakar, G.; Murugaiyan, J.; Schaudinn, C.; Dematheis, F.; Holland, G.; Eravci, M.; Weise, C.; Roesler, U.; Lewin, A. Proteome analysis of a M. avium mutant exposes a novel role of the bifunctional protein LysX in the regulation of metabolic activity (2018), J. Infect. Dis., 218, 291-299 .
[Ernst 2018] Ernst, C.M.; Slavetinsky, C.J.; Kuhn, S.; Hauser, J.N.; Nega, M.; Mishra, N.N.; Gekeler, C.; Bayer, A.S.; Peschel, A. Gain-of-function mutations in the phospholipid flippase MprF confer specific daptomycin resistance (2018), mBio, 9, e01659-18 .
[Zhao 2016] Zhao, L.; Xiao, T.; Sun, Q.; Liu, H.; Zhao, X.; Jiang, Y.; Li, G.; Zeng, C.; Wan, K. Mutations in lysX as the new and reliable markers for tuberculosis Beijing and modern Beijing strains (2016), Tuberculosis, 97, 33-37.